One subsystem of Published model mus_musculus, a genome-scale metabolic model of an organism that the file does not name: 25 reactions.
The model file names no subsystems; reactions are grouped by the subsystem or pathway that their identifiers have in BiGG, VMH, KEGG or MetaCyc, so a group may be only a fragment of its pathway.

1. myo-Inositol 1-phosphate phosphahydrolase
   H2O + 1L-myo-Inositol 1-phosphate => myo-Inositol  (cytosol)

2. CDPdiacylglycerol:myo-inositol 3-phosphatidyltransferase
   myo-Inositol + CDP-diacylglycerol => CMP + 1-Phosphatidyl-D-myo-inositol  (cytosol)

3. ATP:1-Phosphatidyl-1D-myo-inositol 4-phosphotransferase
   ATP + 1-Phosphatidyl-D-myo-inositol => ADP + 1-Phosphatidyl-1D-myo-inositol 4-phosphate  (cytosol)

4. ATP:1-phosphatidyl-1D-myo-inositol-4-phosphate 5-phosphotransferase
   ATP + 1-Phosphatidyl-1D-myo-inositol 4-phosphate => ADP + 1-Phosphatidyl-D-myo-inositol 4,5-bisphosphate  (cytosol)

5. 1-Phosphatidyl-1D-myo-inositol-4,5-bisphosphate
   H2O + 1-Phosphatidyl-D-myo-inositol 4,5-bisphosphate <=> 1,2-Diacyl-sn-glycerol + D-myo-Inositol 1,4,5-trisphosphate  (cytosol)

6. D-myo-Inositol-1,4,5-trisphosphate 5-phosphohydrolase
   H2O + D-myo-Inositol 1,4,5-trisphosphate => 1D-myo-Inositol 1,4-bisphosphate  (cytosol)

7. D-myo-Inositol-1,4-bisphosphate 1-phosphohydrolase
   H2O + 1D-myo-Inositol 1,4-bisphosphate => myo-Inositol 4-phosphate  (cytosol)

8. myo-Inositol 4-phosphate phosphahydrolase
   H2O + myo-Inositol 4-phosphate => myo-Inositol  (cytosol)

9. ATP:1D-myo-inositol-1,4,5-trisphosphate 3-phosphotransferase
   ATP + D-myo-Inositol 1,4,5-trisphosphate => ADP + 1D-myo-Inositol 1,3,4,5-tetrakisphosphate  (cytosol)

10. D-myo-Inositol 1,3,4,5-tetrakisphosphate 5-phosphohydrolase
   H2O + 1D-myo-Inositol 1,3,4,5-tetrakisphosphate => 1D-myo-Inositol 1,3,4-trisphosphate  (cytosol)

11. D-myo-Inositol 1,3,4-trisphosphate 1-phosphohydrolase
   H2O + 1D-myo-Inositol 1,3,4-trisphosphate => D-myo-Inositol 3,4-bisphosphate  (cytosol)

12. D-myo-Inositol-3,4-bisphosphate 4-phosphohydrolase
   H2O + D-myo-Inositol 3,4-bisphosphate => 1D-myo-Inositol 3-phosphate  (cytosol)

13. ATP:1D-myo-inositol-1,3,4-trisphosphate 5-phosphotransferase
   ATP + 1D-myo-Inositol 1,3,4-trisphosphate => ADP + 1D-myo-Inositol 1,3,4,5-tetrakisphosphate  (cytosol)

14. D-myo-Inositol 1,3,4,5-tetrakisphosphate 3-phosphohydrolase
   H2O + 1D-myo-Inositol 1,3,4,5-tetrakisphosphate => D-myo-Inositol 1,4,5-trisphosphate  (cytosol)

15. ATP:1D-myo-inositol-1,4,5-trisphosphate 6-phosphotransferase
   ATP + D-myo-Inositol 1,4,5-trisphosphate => ADP + 1D-myo-Inositol 1,4,5,6-tetrakisphosphate  (cytosol)

16. ATP:1D-myo-inositol-1,4,5-trisphosphate 6-phosphotransferase
   ATP + 1D-myo-Inositol 1,4,5,6-tetrakisphosphate => ADP + 1D-myo-Inositol 1,3,4,5,6-pentakisphosphate  (cytosol)

17. ATP:1D-myo-inositol-3,4,5,6-tetrakisphosphate 1-phosphotransferase
   ATP + 1D-myo-Inositol 3,4,5,6-tetrakisphosphate <=> ADP + 1D-myo-Inositol 1,3,4,5,6-pentakisphosphate  (cytosol)

18. ATP:1D-myo-inositol 1,3,4,5,6-pentakisphosphate 2-phosphotransferase
   ADP + myo-Inositol hexakisphosphate <=> ATP + 1D-myo-Inositol 1,3,4,5,6-pentakisphosphate  (cytosol)

19. ATP:1D-myo-inositol-1,3,4-trisphosphate 6-phosphotransferase
   ATP + 1D-myo-Inositol 1,3,4-trisphosphate => ADP + 1D-myo-Inositol 1,3,4,6-tetrakisphosphate  (cytosol)

20. Phosphatidyl-myo-inositol-4,5-bisphosphate 4-phosphohydrolase
   H2O + 1-Phosphatidyl-D-myo-inositol 4,5-bisphosphate => 1-Phosphatidyl-1D-myo-inositol 4-phosphate  (cytosol)

21. ATP:1-phosphatidyl-1D-myo-inositol-4-phosphate 3-phosphotransferase
   ATP + 1-Phosphatidyl-1D-myo-inositol 4-phosphate => ADP + 1-Phosphatidyl-1D-myo-inositol 3,4-bisphosphate  (cytosol)

22. ATP:1-phosphatidyl-1D-myo-inositol-4,5-bisphosphate
   ATP + 1-Phosphatidyl-D-myo-inositol 4,5-bisphosphate <=> ADP + Phosphatidylinositol-3,4,5-trisphosphate  (cytosol)

23. Phosphatidylinositol-3,4,5-trisphosphate 3-phosphohydrolase
   H2O + Phosphatidylinositol-3,4,5-trisphosphate => 1-Phosphatidyl-D-myo-inositol 4,5-bisphosphate  (cytosol)

24. ATP:1-phosphatidyl-1D-myo-inositol 3-phosphotransferase
   ATP + 1-Phosphatidyl-D-myo-inositol => ADP + 1-Phosphatidyl-1D-myo-inositol 3-phosphate  (cytosol)

25. ATP:1-Phosphatidyl-1D-myo-inositol 4-phosphotransferase
   ATP_mt + 1-Phosphatidyl-D-myo-inositol_mt => ADP_mt + 1-Phosphatidyl-1D-myo-inositol 4-phosphate_mt  (mitochondria)

Subsystem: Inositol phosphate metabolism